Transport, Inner Membrane in Escherichia coli O103:H2 str. 12009 (part 1 of 2)
Subsystem of iECO103_1326, a genome-scale metabolic model of Escherichia coli O103:H2 str. 12009. It holds 325 reactions and 241 genes.

- 1,2-Diacyl-sn-glycerol (didodecanoyl, n-C12:0) [periplasm] => 1,2-Diacyl-sn-glycerol (didodecanoyl, n-C12:0) [cytosol]. 1,2 diacylglycerol transport via flipping (periplasm to cytoplasm, n-C12:0), no gene assigned.
- 1,2-Diacyl-sn-glycerol (ditetradecanoyl, n-C14:0) [periplasm] => 1,2-Diacyl-sn-glycerol (ditetradecanoyl, n-C14:0) [cytosol]. 1,2 diacylglycerol transport via flipping (periplasm to cytoplasm, n-C14:0), no gene assigned.
- 1,2-Diacyl-sn-glycerol (ditetradec-7-enoyl, n-C14:1) [periplasm] => 1,2-Diacyl-sn-glycerol (ditetradec-7-enoyl, n-C14:1) [cytosol]. 1,2 diacylglycerol transport via flipping (periplasm to cytoplasm, n-C14:1), no gene assigned.
- 1,2-Diacyl-sn-glycerol (dihexadecanoyl, n-C16:0) [periplasm] => 1,2-Diacyl-sn-glycerol (dihexadecanoyl, n-C16:0) [cytosol]. 1,2 diacylglycerol transport via flipping (periplasm to cytoplasm, n-C16:0), no gene assigned.
- 1,2-Diacyl-sn-glycerol (dihexadec-9-enoyl, n-C16:1) [periplasm] => 1,2-Diacyl-sn-glycerol (dihexadec-9-enoyl, n-C16:1) [cytosol]. 1,2 diacylglycerol transport via flipping (periplasm to cytoplasm, n-C16:1), no gene assigned.
- 1,2-Diacyl-sn-glycerol (dioctadecanoyl, n-C18:0) [periplasm] => 1,2-Diacyl-sn-glycerol (dioctadecanoyl, n-C18:0) [cytosol]. 1,2 diacylglycerol transport via flipping (periplasm to cytoplasm, n-C18:0), no gene assigned.
- 1,2-Diacyl-sn-glycerol (dioctadec-11-enoyl, n-C18:1) [periplasm] => 1,2-Diacyl-sn-glycerol (dioctadec-11-enoyl, n-C18:1) [cytosol]. 1,2 diacylglycerol transport via flipping (periplasm to cytoplasm, n-C18:1), no gene assigned.
- (R)-Propane-1,2-diol [periplasm] <=> (R)-Propane-1,2-diol [cytosol]. (R)-Propane-1,2-diol facilitated transport (periplasm), no gene assigned.
- (S)-Propane-1,2-diol [periplasm] <=> (S)-Propane-1,2-diol [cytosol]. (S)-Propane-1,2-diol facilitated transport (periplasm), no gene assigned.
- 2,3-diaminopropionate [periplasm] + H+ [periplasm] => 2,3-diaminopropionate [cytosol] + H+ [cytosol]. 2,3-diaminopropionate transport in via proton symport, no gene assigned.
- 2-dodecanoyl-sn-glycerol 3-phosphate [periplasm] => 2-dodecanoyl-sn-glycerol 3-phosphate [cytosol]. 2-Acyl-sn-glycero-3-phosphatidate (n-C12:0) transporter via facilitated diffusion (periplasm), encoded by ygeD [ECO103_3395].
- 2-tetradecanoyl-sn-glycerol 3-phosphate [periplasm] => 2-tetradecanoyl-sn-glycerol 3-phosphate [cytosol]. 2-Acyl-sn-glycero-3-phosphatidate (n-C14:0) transporter via facilitated diffusion (periplasm), encoded by ygeD [ECO103_3395].
- 2-tetradec-7-enoyl-sn-glycerol 3-phosphate [periplasm] => 2-tetradec-7-enoyl-sn-glycerol 3-phosphate [cytosol]. 2-Acyl-sn-glycero-3-phosphatidate (n-C14:1) transporter via facilitated diffusion (periplasm), encoded by ygeD [ECO103_3395].
- 2-hexadecanoyl-sn-glycerol 3-phosphate [periplasm] => 2-hexadecanoyl-sn-glycerol 3-phosphate [cytosol]. 2-Acyl-sn-glycero-3-phosphatidate (n-C16:0) transporter via facilitated diffusion (periplasm), encoded by ygeD [ECO103_3395].
- 2-hexadec-9-enoyl-sn-glycerol 3-phosphate [periplasm] => 2-hexadec-9-enoyl-sn-glycerol 3-phosphate [cytosol]. 2-Acyl-sn-glycero-3-phosphatidate (n-C16:1) transporter via facilitated diffusion (periplasm), encoded by ygeD [ECO103_3395].
- 2-octadecanoyl-sn-glycerol 3-phosphate [periplasm] => 2-octadecanoyl-sn-glycerol 3-phosphate [cytosol]. 2-Acyl-sn-glycero-3-phosphatidate (n-C18:0) transporter via facilitated diffusion (periplasm), encoded by ygeD [ECO103_3395].
- 2-octadec-11-enoyl-sn-glycerol 3-phosphate [periplasm] => 2-octadec-11-enoyl-sn-glycerol 3-phosphate [cytosol]. 2-Acyl-sn-glycero-3-phosphatidate (n-C18:1) transporter via facilitated diffusion (periplasm), encoded by ygeD [ECO103_3395].
- 2-Acyl-sn-glycero-3-phosphoethanolamine (n-C12:0) [periplasm] => 2-Acyl-sn-glycero-3-phosphoethanolamine (n-C12:0) [cytosol]. 2-Acyl-sn-glycero-3-phosphoethanolamine (n-C12:0) transporter via facilitated diffusion (periplasm), encoded by ygeD [ECO103_3395].
- 2-Acyl-sn-glycero-3-phosphoethanolamine (n-C14:0) [periplasm] => 2-Acyl-sn-glycero-3-phosphoethanolamine (n-C14:0) [cytosol]. 2-Acyl-sn-glycero-3-phosphoethanolamine (n-C14:0) transporter via facilitated diffusion (periplasm), encoded by ygeD [ECO103_3395].
- Acetaldehyde [periplasm] <=> Acetaldehyde [cytosol]. Acetaldehyde reversible transport (periplasm), spontaneous (no gene).
- 2-Acyl-sn-glycero-3-phosphoethanolamine (n-C14:1) [periplasm] => 2-Acyl-sn-glycero-3-phosphoethanolamine (n-C14:1) [cytosol]. 2-Acyl-sn-glycero-3-phosphoethanolamine (n-C14:1) transporter via facilitated diffusion (periplasm), encoded by ygeD [ECO103_3395].
- 2-Acyl-sn-glycero-3-phosphoethanolamine (n-C16:0) [periplasm] => 2-Acyl-sn-glycero-3-phosphoethanolamine (n-C16:0) [cytosol]. 2-Acyl-sn-glycero-3-phosphoethanolamine (n-C16:0) transporter via facilitated diffusion (periplasm), encoded by ygeD [ECO103_3395].
- N-Acetyl-D-glucosamine [periplasm] + Phosphoenolpyruvate [cytosol] => N-Acetyl-D-glucosamine 6-phosphate [cytosol] + Pyruvate [cytosol]. N-Acetyl-D-glucosamine transport via PEP:Pyr PTS  (periplasm), encoded by (crr [ECO103_2936] and ptsG [ECO103_1146] and ptsH [ECO103_2934] and ptsI [ECO103_2935]) or (nagE [ECO103_0675] and ptsH [ECO103_2934] and ptsI [ECO103_2935]).
- H+ [periplasm] + Pyruvate [periplasm] <=> H+ [cytosol] + Pyruvate [cytosol]. Pyruvate reversible transport via proton symport (periplasm), no gene assigned.
- 2-Acyl-sn-glycero-3-phosphoethanolamine (n-C16:1) [periplasm] => 2-Acyl-sn-glycero-3-phosphoethanolamine (n-C16:1) [cytosol]. 2-Acyl-sn-glycero-3-phosphoethanolamine (n-C16:1) transporter via facilitated diffusion (periplasm), encoded by ygeD [ECO103_3395].
- N-Acetyl-D-mannosamine [periplasm] + Phosphoenolpyruvate [cytosol] => N-Acetyl-D-mannosamine 6-phosphate [cytosol] + Pyruvate [cytosol]. N-acetyl-D-mannosamine transport via PTS  (periplasm), encoded by manX [ECO103_2007] and manY [ECO103_2008] and manZ [ECO103_2009] and ptsH [ECO103_2934] and ptsI [ECO103_2935].
- 5-Methylthio-D-ribose [cytosol] + H+ [cytosol] => 5-Methylthio-D-ribose [periplasm] + H+ [periplasm]. 5-Methylthio-D-ribose transport via proton symport (periplasm), no gene assigned.
- N-Acetylmuramate [periplasm] + Phosphoenolpyruvate [cytosol] => N-acetylmuramate 6-phosphate [cytosol] + Pyruvate [cytosol]. N-acetylmuramate transport via PEP:Pyr PTS (periplasm), encoded by crr [ECO103_2936] and murP [ECO103_2947] and ptsH [ECO103_2934] and ptsI [ECO103_2935].
- N-Acetylneuraminate [periplasm] + H+ [periplasm] => N-Acetylneuraminate [cytosol] + H+ [cytosol]. N-acetylneuraminate proton symport (periplasm), encoded by nanT [ECO103_3965].
- 2-Acyl-sn-glycero-3-phosphoethanolamine (n-C18:0) [periplasm] => 2-Acyl-sn-glycero-3-phosphoethanolamine (n-C18:0) [cytosol]. 2-Acyl-sn-glycero-3-phosphoethanolamine (n-C18:0) transporter via facilitated diffusion (periplasm), encoded by ygeD [ECO103_3395].
- 2-Acyl-sn-glycero-3-phosphoethanolamine (n-C18:1) [periplasm] => 2-Acyl-sn-glycero-3-phosphoethanolamine (n-C18:1) [cytosol]. 2-Acyl-sn-glycero-3-phosphoethanolamine (n-C18:1) transporter via facilitated diffusion (periplasm), encoded by ygeD [ECO103_3395].
- O-Acetyl-L-serine [cytosol] => O-Acetyl-L-serine [periplasm]. O-Acetyl-L-serine export via facilitated transport, encoded by yfiK [ECO103_3157] or eamA [ECO103_1671].
- Acetate [periplasm] + H+ [periplasm] <=> Acetate [cytosol] + H+ [cytosol]. Acetate reversible transport via proton symport (periplasm), no gene assigned.
- Acetate [periplasm] + Sodium [periplasm] => Acetate [cytosol] + Sodium [cytosol]. Na+/Acetate symport (periplasm), encoded by actP [ECO103_4818].
- Adenine [periplasm] + H+ [periplasm] <=> Adenine [cytosol] + H+ [cytosol]. Adenine transport via proton symport (reversible) (periplasm), encoded by yicE [ECO103_4503] or yieG [ECO103_4444].
- 2-Oxoglutarate [periplasm] + H+ [periplasm] <=> 2-Oxoglutarate [cytosol] + H+ [cytosol]. 2-oxoglutarate reversible transport via symport (periplasm), encoded by kgtP [ECO103_3166].
- D-Alanyl-D-alanine [periplasm] + ATP [cytosol] + H2O [cytosol] => ADP [cytosol] + D-Alanyl-D-alanine [cytosol] + H+ [cytosol] + Phosphate [cytosol]. D-alanyl-D-alanine (DalaDala) transport via ABC system (periplasm), encoded by (ddpA [ECO103_1616] and ddpB [ECO103_1615] and ddpC [ECO103_1614] and ddpD [ECO103_1613] and ddpF [ECO103_1612]) or (dppA [ECO103_4276] and dppB [ECO103_4275] and dppC [ECO103_4274] and dppD [ECO103_4273] and dppF [ECO103_4272]).
- Adenosine [periplasm] + H+ [periplasm] => Adenosine [cytosol] + H+ [cytosol]. Adenosine transport in via proton symport (periplasm), encoded by nupG [ECO103_3547] or nupC [ECO103_2918].
- Adenosine [periplasm] + H+ [periplasm] <=> Adenosine [cytosol] + H+ [cytosol]. Adenosine transport in via proton symport (periplasm), encoded by xapB [ECO103_2924].
- Adenosylcobalamin [periplasm] + ATP [cytosol] + H2O [cytosol] => Adenosylcobalamin [cytosol] + ADP [cytosol] + H+ [cytosol] + Phosphate [cytosol]. Adenosylcobalamin transport via ABC system (periplasm), encoded by btuC [ECO103_1855] and btuD [ECO103_1853] and btuF [ECO103_0158].
- 2-Acyl-sn-glycero-3-phosphoglycerol (n-C12:0) [periplasm] => 2-Acyl-sn-glycero-3-phosphoglycerol (n-C12:0) [cytosol]. 2-Acyl-sn-glycero-3-phosphoglycerol (n-C12:0) transporter via facilitated diffusion (periplasm), encoded by ygeD [ECO103_3395].
- L-Alanine [periplasm] + ATP [cytosol] + H2O [cytosol] => ADP [cytosol] + L-Alanine [cytosol] + H+ [cytosol] + Phosphate [cytosol]. L-alanine transport via ABC system (periplasm), encoded by livF [ECO103_4174] and livG [ECO103_4175] and livH [ECO103_4177] and livJ [ECO103_4180] and livM [ECO103_4176].
- L-Alanine [periplasm] + H+ [periplasm] <=> L-Alanine [cytosol] + H+ [cytosol]. L-alanine transport in via proton symport (periplasm), no gene assigned.
- L-Alanine [periplasm] + H+ [periplasm] => L-Alanine [cytosol] + H+ [cytosol]. L-alanine transport in via proton symport (periplasm), encoded by cycA [ECO103_5007].
- L-Alanine [periplasm] + Sodium [periplasm] => L-Alanine [cytosol] + Sodium [cytosol]. L-alanine transport in via sodium symport (periplasm), encoded by yaaJ [ECO103_0008].
- 2-Acyl-sn-glycero-3-phosphoglycerol (n-C14:0) [periplasm] => 2-Acyl-sn-glycero-3-phosphoglycerol (n-C14:0) [cytosol]. 2-Acyl-sn-glycero-3-phosphoglycerol (n-C14:0) transporter via facilitated diffusion (periplasm), encoded by ygeD [ECO103_3395].
- 2-Acyl-sn-glycero-3-phosphoglycerol (n-C14:1) [periplasm] => 2-Acyl-sn-glycero-3-phosphoglycerol (n-C14:1) [cytosol]. 2-Acyl-sn-glycero-3-phosphoglycerol (n-C14:1) transporter via facilitated diffusion (periplasm), encoded by ygeD [ECO103_3395].
- D-Allose [periplasm] + ATP [cytosol] + H2O [cytosol] => ADP [cytosol] + D-Allose [cytosol] + H+ [cytosol] + Phosphate [cytosol]. D-allose transport via ABC system (periplasm), encoded by ECO103_4839 and albP [ECO103_4841] and alsC [ECO103_4838].
- Allantoin [periplasm] + H+ [periplasm] <=> Allantoin [cytosol] + H+ [cytosol]. Allantoin transport in via proton symport (periplasm), encoded by ybbW [ECO103_0483].
- 2-Acyl-sn-glycero-3-phosphoglycerol (n-C16:0) [periplasm] => 2-Acyl-sn-glycero-3-phosphoglycerol (n-C16:0) [cytosol]. 2-Acyl-sn-glycero-3-phosphoglycerol (n-C16:0) transporter via facilitated diffusion (periplasm), encoded by ygeD [ECO103_3395].
- Arbutin [periplasm] + Phosphoenolpyruvate [cytosol] => Arbutin 6-phosphate [cytosol] + Pyruvate [cytosol]. Arbutin transport via PEP:Pyr PTS (periplasm), encoded by (bglF [ECO103_4436] and ptsH [ECO103_2934] and ptsI [ECO103_2935]) or (ascF and ptsH [ECO103_2934] and ptsI [ECO103_2935]).
- 2-Acyl-sn-glycero-3-phosphoglycerol (n-C16:1) [periplasm] => 2-Acyl-sn-glycero-3-phosphoglycerol (n-C16:1) [cytosol]. 2-Acyl-sn-glycero-3-phosphoglycerol (n-C16:1) transporter via facilitated diffusion (periplasm), encoded by ygeD [ECO103_3395].
- 2-Acyl-sn-glycero-3-phosphoglycerol (n-C18:0) [periplasm] => 2-Acyl-sn-glycero-3-phosphoglycerol (n-C18:0) [cytosol]. 2-Acyl-sn-glycero-3-phosphoglycerol (n-C18:0) transporter via facilitated diffusion (periplasm), encoded by ygeD [ECO103_3395].
- 2-Acyl-sn-glycero-3-phosphoglycerol (n-C18:1) [periplasm] => 2-Acyl-sn-glycero-3-phosphoglycerol (n-C18:1) [cytosol]. 2-Acyl-sn-glycero-3-phosphoglycerol (n-C18:1) transporter via facilitated diffusion (periplasm), encoded by ygeD [ECO103_3395].
- L-Ascorbate [periplasm] + Phosphoenolpyruvate [cytosol] => L-ascorbate-6-phosphate [cytosol] + Pyruvate [cytosol]. L-ascorbate transport via PEP:Pyr PTS (periplasm), encoded by ptsH [ECO103_2934] and ptsI [ECO103_2935] and ulaC [ECO103_4988] and ulaB [ECO103_4987] and ulaA [ECO103_4986].
- L-Asparagine [periplasm] + ATP [cytosol] + H2O [cytosol] => ADP [cytosol] + L-Asparagine [cytosol] + H+ [cytosol] + Phosphate [cytosol]. L-asparagine transport via ABC system (periplasm), no gene assigned.
- L-Asparagine [periplasm] + H+ [periplasm] <=> L-Asparagine [cytosol] + H+ [cytosol]. L-asparagine reversible transport via proton symport (periplasm), encoded by ansP [ECO103_1584].
- Arsenite [cytosol] + ATP [cytosol] + H2O [cytosol] => ADP [cytosol] + Arsenite [periplasm] + H+ [cytosol] + Phosphate [cytosol]. Arsenite efflux via ATP hydrolysis (periplasm) (EC 3.6.3.16), encoded by arsB [ECO103_4229].
- Aerobactin [periplasm] + ATP [cytosol] + H2O [cytosol] => ADP [cytosol] + Aerobactin [cytosol] + H+ [cytosol] + Phosphate [cytosol]. Aerobactin transport via ABC system (periplasm), encoded by fhuB [ECO103_0153] and fhuC [ECO103_0151] and fhuD [ECO103_0152].
- L-Aspartate [periplasm] + ATP [cytosol] + H2O [cytosol] => ADP [cytosol] + L-Aspartate [cytosol] + H+ [cytosol] + Phosphate [cytosol]. L-aspartate transport via ABC system (periplasm) (EC 3.6.3.21), encoded by gltI [ECO103_0662] and gltJ [ECO103_0661] and gltK [ECO103_0660] and gltL [ECO103_0659].
- L-Aspartate [periplasm] + H+ [periplasm] <=> L-Aspartate [cytosol] + H+ [cytosol]. L-aspartate transport in via proton symport (periplasm), no gene assigned.
- L-Aspartate [periplasm] + 2 H+ [periplasm] => L-Aspartate [cytosol] + 2 H+ [cytosol]. Aspartate transport via proton symport (2 H) (periplasm), encoded by dctA [ECO103_4256].
- L-Aspartate [periplasm] + 3 H+ [periplasm] => L-Aspartate [cytosol] + 3 H+ [cytosol]. L-asparate transport via proton symport (3 H) (periplasm), encoded by dcuA [ECO103_4933] or dcuB [ECO103_4875].
- L-Aspartate [periplasm] + H+ [periplasm] => L-Aspartate [cytosol] + H+ [cytosol]. L-aspartate transport in via proton symport (periplasm), encoded by gltP [ECO103_4828].
- Beta-Alanine [periplasm] + H+ [periplasm] => Beta-Alanine [cytosol] + H+ [cytosol]. Beta-alanine transport in via proton symport (periplasm), encoded by cycA [ECO103_5007].
- Biotin [periplasm] + H+ [periplasm] => Biotin [cytosol] + H+ [cytosol]. Biotin transport via proton symport (periplasm), no gene assigned.
- ATP [cytosol] + Cys Gly [periplasm] + H2O [cytosol] => ADP [cytosol] + Cys Gly [cytosol] + H+ [cytosol] + Phosphate [cytosol]. L-Cysteinylglycine (Cys-Gly) transport via ABC system (periplasm), encoded by dppA [ECO103_4276] and dppB [ECO103_4275] and dppC [ECO103_4274] and dppD [ECO103_4273] and dppF [ECO103_4272].
- ATP [cytosol] + Butanesulfonate [periplasm] + H2O [cytosol] => ADP [cytosol] + Butanesulfonate [cytosol] + H+ [cytosol] + Phosphate [cytosol]. Butanesulfonate transport via ABC system (periplasm), encoded by (ssuA [ECO103_0981] and ssuB [ECO103_0978] and ssuC [ECO103_0979]) or (tauA [ECO103_0344] and tauB [ECO103_0345] and tauC [ECO103_0346]).
- ATP [cytosol] + Choline [periplasm] + H2O [cytosol] => ADP [cytosol] + Choline [cytosol] + H+ [cytosol] + Phosphate [cytosol]. Choline transport via ABC system (periplasm), encoded by yehW [ECO103_2604] and yehX [ECO103_2605] and yehY [ECO103_2606] and yehZ [ECO103_2607].
- Choline [periplasm] + H+ [periplasm] => Choline [cytosol] + H+ [cytosol]. Choline transport via proton symport (periplasm), encoded by betT [ECO103_0291] or yeaV [ECO103_1990].
- N,N'-diacetylchitobiose [periplasm] + Phosphoenolpyruvate [cytosol] => Diacetylchitobiose-6-phosphate [cytosol] + Pyruvate [cytosol]. Chitobiose transport via PEP:Pyr PTS (periplasm), encoded by ptsI [ECO103_2935].
- ATP [cytosol] + Cobinamide [periplasm] + H2O [cytosol] => ADP [cytosol] + Cobinamide [cytosol] + H+ [cytosol] + Phosphate [cytosol]. Cobinamide transport via ABC system (uptake, periplasm) (EC 3.6.3.33), encoded by btuC [ECO103_1855] and btuD [ECO103_1853] and btuF [ECO103_0158].
- ATP [cytosol] + Cob(I)alamin [periplasm] + H2O [cytosol] => ADP [cytosol] + Cob(I)alamin [cytosol] + H+ [cytosol] + Phosphate [cytosol]. Cob(1)alamin transport via ABC system (periplasm) (EC 3.6.3.33), encoded by btuC [ECO103_1855] and btuD [ECO103_1853] and btuF [ECO103_0158].
- CO2 [periplasm] <=> CO2 [cytosol]. CO2 transporter via diffusion (periplasm), spontaneous (no gene).
- ATP [cytosol] + Coprogen [periplasm] + H2O [cytosol] => ADP [cytosol] + Coprogen [cytosol] + H+ [cytosol] + Phosphate [cytosol]. Coprogen transport via ABC system (periplasm), encoded by fhuB [ECO103_0153] and fhuC [ECO103_0151] and fhuD [ECO103_0152].
- 3-Hydroxypropanoate [cytosol] + H+ [cytosol] => 3-Hydroxypropanoate [periplasm] + H+ [periplasm]. 3-hydroxypropionate transport via proton symport (periplasm), no gene assigned.
- ATP [cytosol] + L-Carnitine [periplasm] + H2O [cytosol] => ADP [cytosol] + L-Carnitine [cytosol] + H+ [cytosol] + Phosphate [cytosol]. L-carnitine transport via ABC system (periplasm), encoded by proV [ECO103_3218] and proW [ECO103_3219] and proX [ECO103_3220].
- L-Carnitine [periplasm] + H+ [periplasm] <=> L-Carnitine [cytosol] + H+ [cytosol]. L-carnitine outward transport (H+ antiport), encoded by proP [ECO103_4863].
- L-Carnitine [periplasm] + Gamma-butyrobetaine [cytosol] => L-Carnitine [cytosol] + Gamma-butyrobetaine [periplasm]. Carnitine/butyrobetaine antiporter (periplasm), encoded by caiT [ECO103_0042].
- Cytidine [periplasm] + H+ [periplasm] => Cytidine [cytosol] + H+ [cytosol]. Cytidine transport in via proton symport (periplasm), encoded by nupC [ECO103_2918] or nupG [ECO103_3547].
- Cytidine [periplasm] + H+ [periplasm] <=> Cytidine [cytosol] + H+ [cytosol]. Cytidine transport in via proton symport (periplasm), encoded by xapB [ECO103_2924].
- H+ [periplasm] + D-Lactate [periplasm] <=> H+ [cytosol] + D-Lactate [cytosol]. D-lactate transport via proton symport (periplasm), encoded by glcA [ECO103_3651].
- Cytosine [periplasm] + H+ [periplasm] => Cytosine [cytosol] + H+ [cytosol]. Cytosine transport in via proton symport (periplasm), encoded by codB [ECO103_0318].
- Deoxyadenosine [periplasm] + H+ [periplasm] => Deoxyadenosine [cytosol] + H+ [cytosol]. Deoxyadenosine transport in via proton symport (periplasm), encoded by nupG [ECO103_3547] or nupC [ECO103_2918].
- ATP [cytosol] + Crotonobetaine [periplasm] + H2O [cytosol] => ADP [cytosol] + Crotonobetaine [cytosol] + H+ [cytosol] + Phosphate [cytosol]. Crotonobetaine transport via ABC system (periplasm), encoded by proV [ECO103_3218] and proW [ECO103_3219] and proX [ECO103_3220].
- Crotonobetaine [periplasm] + H+ [periplasm] <=> Crotonobetaine [cytosol] + H+ [cytosol]. Cronobetaine outward transport (H+ antiport), encoded by proP [ECO103_4863].
- 2-Dehydro-3-deoxy-D-gluconate [periplasm] + H+ [periplasm] <=> 2-Dehydro-3-deoxy-D-gluconate [cytosol] + H+ [cytosol]. 2-dehydro-3-deoxy-D-gluconate transport via proton symport, reversible (periplasm), encoded by kdgT [ECO103_4618].
- D-Alanine [periplasm] + H+ [periplasm] => D-Alanine [cytosol] + H+ [cytosol]. D-alanine transport in via proton symport (periplasm), encoded by cycA [ECO103_5007].
- Meso-2,6-Diaminoheptanedioate [periplasm] + ATP [cytosol] + H2O [cytosol] => Meso-2,6-Diaminoheptanedioate [cytosol] + ADP [cytosol] + H+ [cytosol] + Phosphate [cytosol]. M-diaminopimelic acid ABC transport (periplasm), no gene assigned.
- Cyanate [periplasm] + H+ [periplasm] => Cyanate [cytosol] + H+ [cytosol]. Cyanate transport via proton symport (periplasm), encoded by cynX [ECO103_0323].
- ATP [cytosol] + D-Cysteine [periplasm] + H2O [cytosol] => ADP [cytosol] + D-Cysteine [cytosol] + H+ [cytosol] + Phosphate [cytosol]. D-cysteine uptake via ABC system (periplasm), no gene assigned.
- Deoxyguanosine [periplasm] + H+ [periplasm] => Deoxyguanosine [cytosol] + H+ [cytosol]. Deoxyguanosine transport in via proton symport (periplasm), encoded by nupG [ECO103_3547].
- Dimethyl sulfoxide [periplasm] <=> Dimethyl sulfoxide [cytosol]. Dimethyl sulfoxide transport via diffusion (periplasm), spontaneous (no gene).
- Deoxycytidine [periplasm] + H+ [periplasm] => Deoxycytidine [cytosol] + H+ [cytosol]. Deoxycytidine transport in via proton symport (periplasm), encoded by nupC [ECO103_2918] or nupG [ECO103_3547].
- H+ [periplasm] + D-Serine [periplasm] => H+ [cytosol] + D-Serine [cytosol]. D-serine transport in via proton symport (periplasm), encoded by cycA [ECO103_5007].
- Deoxyuridine [periplasm] + H+ [periplasm] => Deoxyuridine [cytosol] + H+ [cytosol]. Deoxyuridine transport in via proton symport (periplasm), encoded by nupG [ECO103_3547] or nupC [ECO103_2918].
- Dihydroxyacetone [periplasm] <=> Dihydroxyacetone [cytosol]. Dihydroxyacetone transport via facilitated diffusion (periplasm), no gene assigned.
- Ethanolamine [periplasm] + H+ [periplasm] => Ethanolamine [cytosol] + H+ [cytosol]. Ethanolamine transport in via proton symport, no gene assigned.
- ATP [cytosol] + Ethanesulfonate [periplasm] + H2O [cytosol] => ADP [cytosol] + Ethanesulfonate [cytosol] + H+ [cytosol] + Phosphate [cytosol]. Ethanesulfonate transport via ABC system (periplasm), encoded by ssuA [ECO103_0981] and ssuB [ECO103_0978] and ssuC [ECO103_0979].
- Ethanol [periplasm] <=> Ethanol [cytosol]. Ethanol reversible transport via diffusion (periplasm), spontaneous (no gene).
- D-Fructose 6-phosphate [periplasm] + 2 Phosphate [cytosol] => D-Fructose 6-phosphate [cytosol] + 2 Phosphate [periplasm]. Fructose-6-phosphate transport via phosphate antiport (periplasm), encoded by uhpT [ECO103_4491].
- Formaldehyde [periplasm] <=> Formaldehyde [cytosol]. Formaldehyde transport via diffusion (periplasm), spontaneous (no gene).
- Enterochelin [cytosol] + H+ [periplasm] => Enterochelin [periplasm] + H+ [cytosol]. Enterochelin transport (secretion), encoded by entS [ECO103_0599].
- Fructoselysine [periplasm] + H+ [periplasm] => Fructoselysine [cytosol] + H+ [cytosol]. Fructoselysine transport via proton symport (periplasm), encoded by frlA [ECO103_4089].
- D-Fructuronate [periplasm] + H+ [periplasm] <=> D-Fructuronate [cytosol] + H+ [cytosol]. D-fructuronate transport via proton symport, reversible (periplasm), encoded by gntP [ECO103_5102].
- D-Fructose [periplasm] + Phosphoenolpyruvate [cytosol] => D-Fructose 6-phosphate [cytosol] + Pyruvate [cytosol]. Fructose transport via PEP:Pyr PTS (f6p generating) (periplasm), encoded by manX [ECO103_2007] and manY [ECO103_2008] and manZ [ECO103_2009] and ptsH [ECO103_2934] and ptsI [ECO103_2935].
- L-Fucose [periplasm] + H+ [periplasm] <=> L-Fucose [cytosol] + H+ [cytosol]. L-fucose transport via proton symport (periplasm), encoded by fucP [ECO103_3344].
- Fumarate [periplasm] + 2 H+ [periplasm] => Fumarate [cytosol] + 2 H+ [cytosol]. Fumarate transport via proton symport (2 H) (periplasm), encoded by dctA [ECO103_4256].
- Fumarate [periplasm] + 3 H+ [periplasm] => Fumarate [cytosol] + 3 H+ [cytosol]. Fumarate transport via proton symport (3 H) (periplasm), encoded by dcuA [ECO103_4933] or dcuB [ECO103_4875] or dcuC [ECO103_0629].
- D-Fructose [periplasm] + Phosphoenolpyruvate [cytosol] => D-Fructose 1-phosphate [cytosol] + Pyruvate [cytosol]. D-fructose transport via PEP:Pyr PTS (periplasm), encoded by fruA [ECO103_2642] and fruB [ECO103_2644] and ptsH [ECO103_2934] and ptsI [ECO103_2935].
- L-Galactonate [periplasm] + H+ [periplasm] => L-Galactonate [cytosol] + H+ [cytosol]. L-galactonate transport via proton symport (periplasm), encoded by yjiZ [ECO103_5140].
- D-Galactonate [periplasm] + H+ [periplasm] => D-Galactonate [cytosol] + H+ [cytosol]. D-galactonate transport via proton symport (periplasm), encoded by dgoT [ECO103_4467].
- D-Galactarate [periplasm] + H+ [periplasm] <=> D-Galactarate [cytosol] + H+ [cytosol]. D-galactarte transport via proton symport, reversible (periplasm), encoded by gudP [ECO103_3332] or garP [ECO103_3872].
- Galactitol [periplasm] + Phosphoenolpyruvate [cytosol] => Galactitol 1-phosphate [cytosol] + Pyruvate [cytosol]. Galactitol transport via PEP:Pyr PTS (periplasm), encoded by gatA [ECO103_2568] and gatB [ECO103_2567] and gatC [ECO103_2566] and ptsH [ECO103_2934] and ptsI [ECO103_2935].
- D-Galacturonate [periplasm] + H+ [periplasm] <=> D-Galacturonate [cytosol] + H+ [cytosol]. D-galacturonate transport via proton symport, reversible (periplasm), encoded by exuT [ECO103_3838].
- ATP [cytosol] + Sn-Glycero-3-phosphocholine [periplasm] + H2O [cytosol] => ADP [cytosol] + Sn-Glycero-3-phosphocholine [cytosol] + H+ [cytosol] + Phosphate [cytosol]. Sn-glycerol-3-phosphocholine transport via ABC system (periplasm), encoded by ugpA [ECO103_4172] and ugpB [ECO103_4173] and ugpC [ECO103_4170] and ugpE [ECO103_4171].
- ATP [cytosol] + D-Galactose [periplasm] + H2O [cytosol] => ADP [cytosol] + D-Galactose [cytosol] + H+ [cytosol] + Phosphate [cytosol]. D-galactose transport via ABC system (periplasm) (EC 3.6.3.17), encoded by (mglA [ECO103_2624] and mglB [ECO103_2625] and mglC [ECO103_2623]) or (yjfF [ECO103_5027] and ytfQ [ECO103_5024] and ytfR [ECO103_5025] and ytfT [ECO103_5026]).
- D-Galactose [periplasm] + H+ [periplasm] => D-Galactose [cytosol] + H+ [cytosol]. D-galactose transport in via proton symport (periplasm), encoded by galP [ECO103_3523].
- D-Glucosamine 6-phosphate [periplasm] + 2 Phosphate [cytosol] => D-Glucosamine 6-phosphate [cytosol] + 2 Phosphate [periplasm]. D-Glucosamine 6-phosphate transport via phosphate antiport (periplasm), encoded by uhpT [ECO103_4491].
- ATP [cytosol] + Sn-Glycero-3-phosphoethanolamine [periplasm] + H2O [cytosol] => ADP [cytosol] + Sn-Glycero-3-phosphoethanolamine [cytosol] + H+ [cytosol] + Phosphate [cytosol]. Sn-glycerol-3-phosphoethanolamine transport via ABC system (periplasm), encoded by ugpA [ECO103_4172] and ugpB [ECO103_4173] and ugpC [ECO103_4170] and ugpE [ECO103_4171].
- D-Glucosamine [periplasm] + Phosphoenolpyruvate [cytosol] => D-Glucosamine 6-phosphate [cytosol] + Pyruvate [cytosol]. D-glucosamine transport via PEP:Pyr PTS (periplasm), encoded by manX [ECO103_2007] and manY [ECO103_2008] and manZ [ECO103_2009] and ptsH [ECO103_2934] and ptsI [ECO103_2935].
- ATP [cytosol] + Glycerophosphoglycerol [periplasm] + H2O [cytosol] => ADP [cytosol] + Glycerophosphoglycerol [cytosol] + H+ [cytosol] + Phosphate [cytosol]. Sn-glycerol-3-phosphoglycerol transport via ABC system (periplasm), encoded by ugpA [ECO103_4172] and ugpB [ECO103_4173] and ugpC [ECO103_4170] and ugpE [ECO103_4171].
- ATP [cytosol] + Sn-Glycero-3-phospho-1-inositol [periplasm] + H2O [cytosol] => ADP [cytosol] + Sn-Glycero-3-phospho-1-inositol [cytosol] + H+ [cytosol] + Phosphate [cytosol]. Sn-glycerol-3-phosphoethanolamine transport via ABC system (periplasm), encoded by ugpA [ECO103_4172] and ugpB [ECO103_4173] and ugpC [ECO103_4170] and ugpE [ECO103_4171].
- ATP [cytosol] + Glycerophosphoserine [periplasm] + H2O [cytosol] => ADP [cytosol] + Glycerophosphoserine [cytosol] + H+ [cytosol] + Phosphate [cytosol]. Sn-glycerol-3-phosphoserine transport via ABC system (periplasm), encoded by ugpA [ECO103_4172] and ugpB [ECO103_4173] and ugpC [ECO103_4170] and ugpE [ECO103_4171].
- Deoxyinosine [periplasm] + H+ [periplasm] => Deoxyinosine [cytosol] + H+ [cytosol]. Deoxyinosine transport in via proton symport (periplasm), encoded by nupG [ECO103_3547].
- D-Glucose 6-phosphate [periplasm] + 2 Phosphate [cytosol] => D-Glucose 6-phosphate [cytosol] + 2 Phosphate [periplasm]. Glucose-6-phosphate transport via phosphate antiport (periplasm), encoded by uhpT [ECO103_4491].
- D-Gluconate [periplasm] + H+ [periplasm] <=> D-Gluconate [cytosol] + H+ [cytosol]. D-gluconate transport via proton symport, reversible (periplasm), encoded by gntP [ECO103_5102] or gntU [ECO103_4158] or gntT [ECO103_4133].
- D-Glucarate [periplasm] + H+ [periplasm] <=> D-Glucarate [cytosol] + H+ [cytosol]. D-glucarate transport via proton symport, reversible (periplasm), encoded by garP [ECO103_3872] or gudP [ECO103_3332].
- D-Glucuronate [periplasm] + H+ [periplasm] <=> D-Glucuronate [cytosol] + H+ [cytosol]. D-glucuronate transport via proton symport, reversible (periplasm), encoded by kdgT [ECO103_4618] or exuT [ECO103_3838].
- (R)-Glycerate [periplasm] + H+ [periplasm] <=> (R)-Glycerate [cytosol] + H+ [cytosol]. D-glycerate transport via proton symport, reversible (periplasm), encoded by gudP [ECO103_3332] or garP [ECO103_3872].
- ATP [cytosol] + D-Glucose [periplasm] + H2O [cytosol] => ADP [cytosol] + D-Glucose [cytosol] + H+ [cytosol] + Phosphate [cytosol]. D-glucose transport via ABC system (periplasm) (EC 3.6.3.17), encoded by mglA [ECO103_2624] and mglB [ECO103_2625] and mglC [ECO103_2623].
- D-Glucose [periplasm] + Phosphoenolpyruvate [cytosol] => D-Glucose 6-phosphate [cytosol] + Pyruvate [cytosol]. D-glucose transport via PEP:Pyr PTS (periplasm), encoded by (crr [ECO103_2936] and malX [ECO103_1761] and ptsH [ECO103_2934] and ptsI [ECO103_2935]) or (crr [ECO103_2936] and ptsG [ECO103_1146] and ptsH [ECO103_2934] and ptsI [ECO103_2935]) or (manX [ECO103_2007] and manY [ECO103_2008] and manZ [ECO103_2009] and ptsH [ECO103_2934] and ptsI [ECO103_2935]).
- D-Glucose [periplasm] + H+ [periplasm] => D-Glucose [cytosol] + H+ [cytosol]. D-glucose transport in via proton symport (periplasm), encoded by galP [ECO103_3523].
- Glycolate [periplasm] + H+ [periplasm] <=> Glycolate [cytosol] + H+ [cytosol]. Glycolate transport via proton symport, reversible (periplasm), encoded by glcA [ECO103_3651].
- Glycolate [periplasm] + Sodium [periplasm] => Glycolate [cytosol] + Sodium [cytosol]. Glycolate transport via sodium symport (periplasm), encoded by actP [ECO103_4818].
- ATP [cytosol] + L-Glutamine [periplasm] + H2O [cytosol] => ADP [cytosol] + L-Glutamine [cytosol] + H+ [cytosol] + Phosphate [cytosol]. L-glutamine transport via ABC system (periplasm) (EC 3.6.3.21), encoded by glnH [ECO103_0847] and glnP [ECO103_0846] and glnQ [ECO103_0845].
- Glycerol [cytosol] <=> Glycerol [periplasm]. Glycerol transport via channel (periplasm), encoded by glpF [ECO103_4601] (can also be spontaneous).
- ATP [cytosol] + L-Glutamate [periplasm] + H2O [cytosol] => ADP [cytosol] + L-Glutamate [cytosol] + H+ [cytosol] + Phosphate [cytosol]. L-glutamate transport via ABC system (periplasm) (EC 3.6.3.21), encoded by gltI [ECO103_0662] and gltJ [ECO103_0661] and gltK [ECO103_0660] and gltL [ECO103_0659].
- 4-Aminobutanoate [cytosol] + L-Glutamate [periplasm] <=> 4-Aminobutanoate [periplasm] + L-Glutamate [cytosol]. 4-aminobutyrate/glutamate antiport (periplasm), encoded by gadC [ECO103_1619].
- 4-Aminobutanoate [periplasm] + H+ [periplasm] => 4-Aminobutanoate [cytosol] + H+ [cytosol]. 4-aminobutyrate transport in via proton symport (periplasm), encoded by gabP [ECO103_3204].
- L-Glutamate [periplasm] + H+ [periplasm] <=> L-Glutamate [cytosol] + H+ [cytosol]. L-glutamate transport via proton symport, reversible (periplasm), encoded by gltP [ECO103_4828].
- L-Glutamate [periplasm] + Sodium [periplasm] => L-Glutamate [cytosol] + Sodium [cytosol]. Na+/glutamate symport (periplasm), encoded by gltS [ECO103_4504].
- Glycine [periplasm] + H+ [periplasm] => Glycine [cytosol] + H+ [cytosol]. Glycine transport in via proton symport (periplasm), encoded by cycA [ECO103_5007] or yeaV [ECO103_1990].
- Glycine [periplasm] + H+ [periplasm] <=> Glycine [cytosol] + H+ [cytosol]. Glycine transport in via proton symport (periplasm), no gene assigned.
- Glycine [periplasm] + Sodium [periplasm] => Glycine [cytosol] + Sodium [cytosol]. Glycine transport in via sodium symport (periplasm), encoded by yaaJ [ECO103_0008].
- D-Glyceraldehyde [periplasm] <=> D-Glyceraldehyde [cytosol]. Glyceraldehyde facilitated diffusion (periplasm), encoded by glpF [ECO103_4601].
- ATP [cytosol] + Glycine betaine [periplasm] + H2O [cytosol] => ADP [cytosol] + Glycine betaine [cytosol] + H+ [cytosol] + Phosphate [cytosol]. Glycine betaine transport via ABC system (periplasm), encoded by yehW [ECO103_2604] and yehX [ECO103_2605] and yehY [ECO103_2606] and yehZ [ECO103_2607].
- Glycine betaine [periplasm] + H+ [periplasm] => Glycine betaine [cytosol] + H+ [cytosol]. Glycine betaine transport via proton symport (periplasm), encoded by yeaV [ECO103_1990] or proP [ECO103_4863].
- ATP [cytosol] + Glycerol 2-phosphate [periplasm] + H2O [cytosol] => ADP [cytosol] + Glycerol 2-phosphate [cytosol] + H+ [cytosol] + Phosphate [cytosol]. Sn-Glycerol 2-phosphate transport via ABC system (periplasm), encoded by ugpA [ECO103_4172] and ugpB [ECO103_4173] and ugpC [ECO103_4170] and ugpE [ECO103_4171].
- ATP [cytosol] + Glycerol 3-phosphate [periplasm] + H2O [cytosol] => ADP [cytosol] + Glycerol 3-phosphate [cytosol] + H+ [cytosol] + Phosphate [cytosol]. Sn-Glycerol 3-phosphate transport via ABC system (periplasm) (EC 3.6.3.20), encoded by ugpA [ECO103_4172] and ugpB [ECO103_4173] and ugpC [ECO103_4170] and ugpE [ECO103_4171].
- Glycerol 3-phosphate [periplasm] + Phosphate [cytosol] => Glycerol 3-phosphate [cytosol] + Phosphate [periplasm]. Glycerol-3-phosphate : phosphate antiporter (periplasm), encoded by glpT [ECO103_2709].
- Guanosine [periplasm] + H+ [periplasm] => Guanosine [cytosol] + H+ [cytosol]. Guanosine transport in via proton symport (periplasm), encoded by nupG [ECO103_3547].
- ATP [cytosol] + H2O [cytosol] + L-Histidine [periplasm] => ADP [cytosol] + H+ [cytosol] + L-Histidine [cytosol] + Phosphate [cytosol]. L-histidine transport via ABC system (periplasm) (EC 3.6.3.21), encoded by hisJ [ECO103_2773] and hisM [ECO103_2771] and hisP [ECO103_2770] and hisQ [ECO103_2772].
- H+ [periplasm] + L-Histidine [periplasm] <=> H+ [cytosol] + L-Histidine [cytosol]. L-histidine reversible transport via proton symport (periplasm), encoded by aroP [ECO103_0112].
- ATP [cytosol] + H2O [cytosol] + L-Isoleucine [periplasm] => ADP [cytosol] + H+ [cytosol] + L-Isoleucine [cytosol] + Phosphate [cytosol]. L-isoleucine transport via ABC system (periplasm), encoded by livF [ECO103_4174] and livG [ECO103_4175] and livH [ECO103_4177] and livJ [ECO103_4180] and livM [ECO103_4176].
- H+ [periplasm] + L-Isoleucine [periplasm] <=> H+ [cytosol] + L-Isoleucine [cytosol]. L-isoleucine reversible transport via proton symport (periplasm), encoded by brnQ [ECO103_0375].
- H+ [periplasm] + L-Homoserine [cytosol] => H+ [cytosol] + L-Homoserine [periplasm]. L-homoserineserine efflux via proton symport, encoded by rhtA [ECO103_0849] or rhtB [ECO103_4339].
- H+ [periplasm] + Indole [periplasm] <=> H+ [cytosol] + Indole [cytosol]. Indole transport via proton symport, reversible (periplasm), encoded by mtr [ECO103_3910].
- Myo-Inositol [periplasm] + Sodium [periplasm] => Myo-Inositol [cytosol] + Sodium [cytosol]. Na+/myo-inositol symporter (periplasm), encoded by yidK [ECO103_4478].
- 3-(3-hydroxy-phenyl)propionate [periplasm] + H+ [periplasm] <=> 3-(3-hydroxy-phenyl)propionate [cytosol] + H+ [cytosol]. 3-(3-hydroxyphenyl)propionate transport via proton symport, reversible (periplasm), encoded by mhpT [ECO103_0335].
- H+ [periplasm] + Inosine [periplasm] => H+ [cytosol] + Inosine [cytosol]. Inosine transport in via proton symport (periplasm), encoded by nupG [ECO103_3547].
- H+ [periplasm] + Inosine [periplasm] <=> H+ [cytosol] + Inosine [cytosol]. Inosine transport in via proton symport (periplasm), encoded by xapB [ECO103_2924].
- Guanine [periplasm] + H+ [periplasm] => Guanine [cytosol] + H+ [cytosol]. Guanine transport in via proton symport (periplasm), encoded by yicE [ECO103_4503].
- Guanine [periplasm] <=> Guanine [cytosol]. Guanine transport via diffusion (periplasm), no gene assigned.
- ATP [cytosol] + H2O [cytosol] + Isethionic acid [periplasm] => ADP [cytosol] + H+ [cytosol] + Isethionic acid [cytosol] + Phosphate [cytosol]. Isethionate transport via ABC system (periplasm), encoded by (tauA [ECO103_0344] and tauB [ECO103_0345] and tauC [ECO103_0346]) or (ssuA [ECO103_0981] and ssuB [ECO103_0978] and ssuC [ECO103_0979]).